Organism: Schizosaccharomyces pombe (strain 972 / ATCC 24843) (Fission yeast)

Sub-pathway: 7,8-dihydroneopterin triphosphate from GTP
Step 1 of 1: GTP cyclohydrolase 1, gene SPAC17A5.13, UniProt O13774, EC 3.5.4.16
  GTP + H2O = 7,8-dihydroneopterin 3'-triphosphate + formate + H(+) [RHEA:17473]
  Regulation: GTP shows a positive allosteric effect, and tetrahydrobiopterin inhibits the enzyme activity.
  Function: GTP cyclohydrolase 1 is the first enzyme in the biosynthetic pathway leading to folic acid.

Pathway: 7,8-dihydroneopterin triphosphate biosynthesis (cofactor biosynthesis) in Schizosaccharomyces pombe (strain 972 / ATCC 24843) (Fission yeast).
